Tetrahydrofolate interconversion in Streptomyces avermitilis (strain ATCC 31267 / DSM 46492 / JCM 5070 / NBRC 14893 / NCIMB 12804 / NRRL 8165 / MA-4680)

Class: One-carbon metabolism

Member: Bifunctional protein FolD 1, gene folD1 (SAV_543), UniProt Q82QG3, EC 1.5.1.5, 3.5.4.9
  (6R)-5,10-methylene-5,6,7,8-tetrahydrofolate + NADP(+) = (6R)-5,10-methenyltetrahydrofolate + NADPH [RHEA:22812]
  (6R)-5,10-methenyltetrahydrofolate + H2O = (6R)-10-formyltetrahydrofolate + H(+) [RHEA:23700]
  Function: Catalyzes the oxidation of 5,10-methylenetetrahydrofolate to 5,10-methenyltetrahydrofolate and then the hydrolysis of 5,10-methenyltetrahydrofolate to 10-formyltetrahydrofolate.
  Evidence for the pathway: by sequence model
Member: Bifunctional protein FolD 2, gene folD2 (SAV_3442), UniProt Q82HR6, EC 1.5.1.5, 3.5.4.9
  (6R)-5,10-methylene-5,6,7,8-tetrahydrofolate + NADP(+) = (6R)-5,10-methenyltetrahydrofolate + NADPH [RHEA:22812]
  (6R)-5,10-methenyltetrahydrofolate + H2O = (6R)-10-formyltetrahydrofolate + H(+) [RHEA:23700]
  Function: Catalyzes the oxidation of 5,10-methylenetetrahydrofolate to 5,10-methenyltetrahydrofolate and then the hydrolysis of 5,10-methenyltetrahydrofolate to 10-formyltetrahydrofolate.
  Evidence for the pathway: by sequence model
Member: Serine hydroxymethyltransferase, gene glyA (SAV_2775), UniProt Q82JI0, EC 2.1.2.1
  (6R)-5,10-methylene-5,6,7,8-tetrahydrofolate + glycine + H2O = (6S)-5,6,7,8-tetrahydrofolate + L-serine [RHEA:15481]
  Cofactors: pyridoxal 5'-phosphate
  Location: Cytoplasm
  Function: Catalyzes the reversible interconversion of serine and glycine with tetrahydrofolate (THF) serving as the one-carbon carrier. This reaction serves as the major source of one-carbon groups required for the biosynthesis of purines, thymidylate, methionine, and other important biomolecules. Also exhibits THF-independent aldolase activity toward beta-hydroxyamino acids, producing glycine and aldehydes, via a retro-aldol mechanism.
  Evidence for the pathway: by sequence model
